Transport between c and p in Ogataea polymorpha
Subsystem of hanpo-GEM, a genome-scale metabolic model of Ogataea polymorpha. It holds 4 reactions.

- D-xylulose 5-phosphate [cytoplasm] <=> D-xylulose 5-phosphate [peroxisome]. D-xylulose 5-phosphate transport, cytoplasm-peroxisome, no gene assigned.
- methanol [cytoplasm] <=> methanol [peroxisome]. methanol transport, cytoplasm-peroxisome, no gene assigned.
- glycerone [cytoplasm] <=> glycerone [peroxisome]. glycerone transport, cytoplasm-peroxisome, no gene assigned.
- glyceraldehyde 3-phosphate [cytoplasm] <=> glyceraldehyde 3-phosphate [peroxisome]. glyceraldehyde 3-phosphate transport, cytoplasm-peroxisome, no gene assigned.